Procainamide Mechanism of Action (PW126022)

Organism: Homo sapiens
Category: Drug Action

Description:
Procainamide is a class 1A antidysrythmIc as well as an anesthetic that is used to treat ventricular dysrhythmias, tachycardia and atrial fibrillation. Procainamide mainly inhibits sodium channels protein type 5 subunit alpha but also inhibits the potassium voltage gated channel subfamily H member 2. The main antidysrythmIc effect is mediated through the sodium channel blockage though. Phenytoin slows the rate of rise in the pacemaker potential and shortens the plateau phase of atrial and ventricular myocytes as well as purkinje fibre cells as they have 'fast' action potential. This converts a one way block into a two block effectively stopping the circus rhythm irregularity. Procainamide works through use-dependent blockage meaning that it preferentially binds to the inactivate state of the sodium channel. The more active the channel the more chances procainamide can bind to the channel and block it. Procainamide can be administered through either oral or intravenous routes with both having a relatively short half-life of 2.5 to 4.5 hours

Proteins:
Voltage-dependent P/Q-type calcium channel subunit alpha-1A (CACNA1A, O00555); Voltage-dependent L-type calcium channel subunit beta-1 (CACNB1, Q02641); Voltage-dependent calcium channel subunit alpha-2/delta-2 (CACNA2D2, Q9NY47); Ryanodine receptor 2 (RYR2, Q92736); Tropomyosin alpha-1 chain (TPM1, P09493); Tropomyosin beta chain (TPM2, P07951); Potassium voltage-gated channel subfamily E member 2 (KCNE2, Q9Y6J6); Potassium voltage-gated channel subfamily H member 2 (KCNH2, Q12809); Putative Dol-P-Glc:Glc(2)Man(9)GlcNAc(2)-PP-Dol alpha-1,2-glucosyltransferase (ALG10B, Q5I7T1); Sodium channel protein type 5 subunit alpha (SCN5A, Q14524); Beta-2-syntrophin (SNTB2, Q13425); Alpha-1-syntrophin (SNTA1, Q13424); Potassium voltage-gated channel subfamily D member 3 (KCND3, Q9UK17); Kv channel-interacting protein 2 (KCNIP2, Q9NS61); Potassium voltage-gated channel subfamily KQT member 1 (KCNQ1, P51787); Potassium voltage-gated channel subfamily E member 1 (KCNE1, P15382); ATP-binding cassette sub-family C member 8 (ABCC8, Q09428); ATP-sensitive inward rectifier potassium channel 8 (KCNJ8, Q15842); ATP-sensitive inward rectifier potassium channel 11 (KCNJ11, Q14654); ATP-binding cassette sub-family C member 9 (ABCC9, O60706); Inward rectifier potassium channel 2 (KCNJ2, P63252); Inward rectifier potassium channel 4 (KCNJ4, P48050); Potassium voltage-gated channel subfamily A member 5 (KCNA5, P22460); Disks large homolog 1 (DLG1, Q12959); G protein-activated inward rectifier potassium channel 1 (KCNJ3, P48549); G protein-activated inward rectifier potassium channel 4 (KCNJ5, P48544); Potassium channel subfamily K member 1 (KCNK1, O00180); Potassium/sodium hyperpolarization-activated cyclic nucleotide-gated channel 4 (HCN4, Q9Y3Q4); Voltage-dependent T-type calcium channel subunit alpha-1H (CACNA1H, O95180); Voltage-dependent T-type calcium channel subunit alpha-1G (CACNA1G, O43497); cAMP-dependent protein kinase catalytic subunit alpha (PRKACA, P17612); cAMP-dependent protein kinase type I-alpha regulatory subunit (PRKAR1A, P10644); Beta-1-syntrophin (SNTB1, Q13884)

Compounds and other labels in the diagram:
Calcium; Phenytoin; Potassium; Procainamide; Sodium; Troponin

References:
PMID 346289, PMID 6084435